hsa-miR-4506
Homo sapiens, miRTarBase

Content: experimentally tested microRNA to target interactions; genes are those of the organism named

Weak evidence from HITS-CLIP, PMID 19536157 (2):
- VMP1 (vacuole membrane protein 1)
- ZBTB37 (zinc finger and BTB domain containing 37)

Weak evidence from HITS-CLIP, PMID 23313552 (1):
- MAST3 (microtubule associated serine/threonine kinase 3)

Weak evidence from HITS-CLIP, PMID 23824327 (4):
ADAT1 MYCL SGCD SLC33A1

Weak evidence from HITS-CLIP, PMID 24906430 (2):
- ERBB2 (erb-b2 receptor tyrosine kinase 2)
- MATCAP1 (microtubule associated tyrosine carboxypeptidase 1)

Weak evidence from HITS-CLIP, PMID 27418678 (1):
- LMBR1 (limb development membrane protein 1)

Weak evidence from HITS-CLIP, PMID 28735896 (1):
MET

Weak evidence from PAR-CLIP, PMID 20371350 (7):
SAMD4B, TFDP1, ZNF107, ZNF689, TIMM8A, L2HGDH, SEMA6D

Weak evidence from PAR-CLIP, PMID 21572407 (4):
YARS1, ITGA2, HNRNPF, ZKSCAN8

Weak evidence from PAR-CLIP, PMID 22012620 (2):
ATP6V1C1 MYBPC1

Weak evidence from PAR-CLIP, PMID 22100165 (2):
SELENON, RAD51B

Weak evidence from PAR-CLIP, PMID 23446348 (5):
- CSNK1E (casein kinase 1 epsilon)
- DIABLO (diablo IAP-binding mitochondrial protein)
- GPATCH8 (G-patch domain containing 8)
- ODF2L (outer dense fiber of sperm tails 2 like)
- RTL8A (retrotransposon Gag like 8A)

Weak evidence from PAR-CLIP, PMID 23592263 (15):
- ARIH1 (ariadne RBR E3 ubiquitin protein ligase 1)
- ASPH (aspartate beta-hydroxylase)
- AZIN1 (antizyme inhibitor 1)
- BAK1 (BCL2 antagonist/killer 1)
- BTG2 (BTG anti-proliferation factor 2)
- COX10 (cytochrome c oxidase assembly factor heme A:farnesyltransferase COX10)
- GNL1 (G protein nucleolar 1)
- NAA25 (N-alpha-acetyltransferase 25, NatB auxiliary subunit)
- NEDD9 (neural precursor cell expressed, developmentally down-regulated 9)
- POLR1F (RNA polymerase I subunit F)
- RPL22 (ribosomal protein L22)
- SLC25A36 (solute carrier family 25 member 36)
- SLC28A1 (solute carrier family 28 member 1)
- SLC30A1 (solute carrier family 30 member 1)
- USP6NL (USP6 N-terminal like)

Weak evidence from PAR-CLIP, PMID 24398324 (3):
- FZD6 (frizzled class receptor 6)
- ORC4 (origin recognition complex subunit 4)
- TP53INP1 (tumor protein p53 inducible nuclear protein 1)

Weak evidence from PAR-CLIP, PMID 26701625 (3):
IFFO2 MYH14 SARS1

Weak evidence from PAR-CLIP, PMID 27292025 (1):
RAB5C
